Type: synthetic organic

Targets:
- H3 receptor [HRH3] (antagonist; pKd 10.2; human; PMID 11090094)
- H3 receptor [Hrh3] (antagonist; pKd 10.3; rat; PMID 11090094)

Ligand: [123I]iodoproxyfan